EC 2.1.1.160: caffeine synthase (BRENDA) (part 1 of 2)
Reaction: S-adenosyl-L-methionine + 1,7-dimethylxanthine = S-adenosyl-L-homocysteine + 1,3,7-Trimethylxanthine
Class: Transferases > Transferring one-carbon groups > Methyltransferases
Synonyms: 1-N-methyltransferase activity, 1NMT, 3, 7-dimethylxanthine methyltransferase, 3,7-dimethylxanthine methyltransferase, 7-N-methylxanthine methyltransferase, caffeine synthase, caffeine synthase 1, CCS, CCS1, coffee caffeine synthase 1, CS, CtCS6, DXMT, DXMT1, N-1 methyltransferase, TCS, TCS1, tea caffeine synthase, tea caffeine synthase 1, theobromine 1-N-methyltransferase
KEGG pathways: Biosynthesis of secondary metabolites; Caffeine metabolism; Microbial metabolism in diverse environments
MetaCyc pathways: caffeine biosynthesis I; caffeine biosynthesis II (via paraxanthine); theobromine biosynthesis I

Protein:
- Camellia sinensis, Coffea arabica, Coffea canephora, Coffea sp., Camellia taliensis [Koshiishi 2001, Roberts 1979, Waldhauser 1997, Ogita 2004, Kodama 2008, Mohanpuria 2009, Mizuno 2010, Liu 2019]
- CCS1; Coffea canephora, Coffea canephora CCS1 [Koshiro 2006]
- bifunctional enzyme; Camellia sinensis [Kato 1999]
- cv. Kangra jat; Camellia sinensis [Mohanpuria 2011b]
- cv. Yabukita, TCS gene; Camellia sinensis [Kato 2010]
- A0A061DEC0; Paullinia cupana var. sorbilis [Schimpl 2016]
- BTS1 (Q2HXL8); Theobroma cacao [Yoneyama 2006]
- DXMT (A4GE70) (DXMT1; var. robusta, bifunctional enzyme); Coffea canephora [McCarthy 2007a]
- DXMT (A4GE70) (robusta); Coffea canephora [McCarthy 2007c]
- DXMT (A4GE70) (var. robusta, bifunctional enzyme); Coffea canephora [McCarthy 2007b]
- DXMT1 (Q8H0D2) (gene CaDXMT1; var. caturra); Coffea arabica [Ogita 2004]
- DXMT1 (Q8H0D2) (isozyme DXMT1; isozyme DXMT1); Coffea arabica [Uefuji 2005, Uefuji 2003]
- DXMT2 (Q8H0D3); Coffea arabica [Mizuno 2014, Pech-Ku 2018]
- DXMT2 (Q8H0D3) (CCS1); Coffea arabica [Maluf 2009]
- DXMT2 (Q8H0D3) (bifunctional enzyme performing 3-N-methyltransferase activity, EC 2.1.1.159, and 1-N-methyltransferase activity, EC 2.1.1.160; isozyme CtCS6 is a bifunctional enzyme); Coffea arabica [Mizuno 2003]
- DXMT2 (Q8H0D3) (cv. Mokka, gene CCS1); Coffea arabica [Koshiro 2006]
- ICS1 (Q2HXL9) (isozyme 1); Camellia irrawadiensis [Yoneyama 2006]
- MXMT1 (Q9AVJ9) (gene CaMTL1; var. caturra); Coffea arabica [Ogawa 2001]
- PCS1 (Q2HXI6); Camellia ptilophylla [Yoneyama 2006]
- TCS1 (K9MNV5); Camellia sinensis [Jin 2016]
- TCS1 (Q9FZN8); Camellia sinensis [Li 2007, Li 2008, Deng 2015, Jin 2014, Li 2017]
- TCS1 (Q9FZN8) (gene TCS1; bifunctional enzyme); Camellia sinensis [Kato 2000]
- TCS2 (B9VI89) (cv. Kangra jat); Camellia sinensis [Mohanpuria 2011a]

Reaction and mechanism:
- S-adenosyl-L-methionine + 3,7-dimethylxanthine = S-adenosyl-L-homocysteine + 1,3,7-trimethylxanthine (residues His160, and Phe266 are involved in catalysis, cosubstrate and substrate binding site structures, overview); Coffea canephora [McCarthy 2007b]

Natural substrates and products:
- bifunctional enzyme performing 3-N-methyltransferase activity, EC 2.1.1.159, and 1-N-methyltransferase activity, EC 2.1.1.160, overview; Coffea arabica [Mizuno 2003]
- enzyme expression and activity during caffeine biosynthesis in fruits, overview; Coffea canephora, Coffea arabica [Koshiro 2006]
- feeding experiments with fruit samples, determination of reaction products, overview; Coffea arabica [Roberts 1979]
- tea caffeine synthase is a bifunctional enzyme comprising two S-adenosyl-L-methionine-dependent N-methyltransferase activities leading to the formation of theobromine and caffeine; Camellia sinensis [Mohanpuria 2011a]
- the bifunctional enzyme also catalyzes the reaction of the theobromine synthase, EC 2.1.1.159; Coffea canephora [McCarthy 2007a]
- the bifunctional enzyme catalyzes the last two steps of the caffeine biosynthesis; Camellia sinensis [Kato 1999]
- the bifunctional enzyme preferably catalyzes the reaction of the theobromine synthase, EC 2.1.1.159; Camellia sinensis [Kato 2000]
- S-adenosyl-L-methionine + 1,7-dimethylxanthine -> S-adenosyl-L-homocysteine + 1,3,7-trimethylxanthine; Coffea sp. [Mizuno 2010]
- S-adenosyl-L-methionine + 1,7-dimethylxanthine -> S-adenosyl-L-homocysteine + 1,3,7-trimethylxanthine (i.e. paraxanthine, alternative route in caffeine biosynthesis; product: i.e. caffeine); Theobroma cacao, Camellia irrawadiensis, Camellia ptilophylla [Yoneyama 2006]
- S-adenosyl-L-methionine + 3,7-dimethylxanthine -> S-adenosyl-L-homocysteine + 1,3,7-trimethylxanthine; Coffea canephora, Camellia sinensis, Coffea sp. [McCarthy 2007b, Mohanpuria 2011a, Mohanpuria 2011b, Kato 2010, Mizuno 2010]
- S-adenosyl-L-methionine + 3,7-dimethylxanthine -> S-adenosyl-L-homocysteine + 1,3,7-trimethylxanthine (best substrate; product: i.e. caffeine); Camellia sinensis [Jin 2016]
- S-adenosyl-L-methionine + 3,7-dimethylxanthine -> S-adenosyl-L-homocysteine + 1,3,7-trimethylxanthine (last step in caffeine biosynthesis pathway; product: i.e. caffeine); Coffea arabica [Mizuno 2003, Roberts 1979, Waldhauser 1997]
- S-adenosyl-L-methionine + 3,7-dimethylxanthine -> S-adenosyl-L-homocysteine + 1,3,7-trimethylxanthine (product: i.e. caffeine); Coffea canephora, Camellia sinensis, Coffea arabica [McCarthy 2007a, Kato 2000, Kato 1999, Mizuno 2014, Deng 2015, Jin 2014]
- S-adenosyl-L-methionine + 3,7-dimethylxanthine -> S-adenosyl-L-homocysteine + 1,3,7-trimethylxanthine (step of the caffeine biosynthesis, caffeine accumulation in seeds; product: i.e. caffeine); Coffea canephora, Coffea arabica [Koshiro 2006]
- S-adenosyl-L-methionine + 3,7-dimethylxanthine -> S-adenosyl-L-homocysteine + 1,3,7-trimethylxanthine (the enzyme is part of a caffeine biosynthetic pathway which includes a recycling of adenosine released from S-adenosyl-L-methionine in form of xanthosine monophosphate, overview); Camellia sinensis [Koshiishi 2001]
- S-adenosyl-L-methionine + 3,7-dimethylxanthine => S-adenosyl-L-homocysteine + 1,3,7-trimethylxanthine (last step in caffeine biosynthesis pathway; product: i.e. caffeine); Coffea arabica [Ogawa 2001]
- S-adenosyl-L-methionine + 3,7-dimethylxanthine => S-adenosyl-L-homocysteine + 1,3,7-trimethylxanthine (product: i.e. caffeine); Coffea arabica [Uefuji 2005, Uefuji 2003]
- S-adenosyl-L-methionine + 3,7-dimethylxanthine; comment, then products: last step in caffeine biosynthesis pathway S-adenosyl-L-homocysteine + 1,3,7-trimethylxanthine i.e. caffeine; Coffea canephora, Coffea arabica [Ogita 2004]
- S-adenosyl-L-methionine + 7-methylxanthine -> S-adenosyl-L-homocysteine + 3,7-dimethylxanthine; Camellia sinensis, Coffea sp. [Mohanpuria 2011a, Mohanpuria 2011b, Kato 2010, Mizuno 2010]
- S-adenosyl-L-methionine + 7-methylxanthine -> S-adenosyl-L-homocysteine + 3,7-dimethylxanthine (product: i.e.theobromine); Camellia sinensis [Jin 2016]

Substrates and products:
- substrate specificity, bifunctional enzyme performing 3-N-methyltransferase activity, EC 2.1.1.159, and 1-N-methyltransferase activity, EC 2.1.1.160, overview; Coffea arabica [Mizuno 2003]
- substrate specificity, overview; Theobroma cacao, Camellia irrawadiensis, Camellia ptilophylla [Yoneyama 2006]
- substrate specificity, overview, no activity with xanthine, hypoxanthine, and xanthosine; Coffea arabica [Roberts 1979]
- substrate specificity, overview, the bifunctional enzyme mainly catalyzes the reaction of the theobromine synthase, EC 2.1.1.159, no activity with xanthosine, xanthosine 5-phosphate, and theophylline; Camellia sinensis [Kato 1999]
- substrate specificity, overview, the bifunctional enzyme preferably catalyzes the reaction of the theobromine synthase, EC 2.1.1.159, no activity with xanthosine; Camellia sinensis [Kato 2000]
- the bifunctional enzyme also catalyzes the reaction of the theobromine synthase, EC 2.1.1.159; Coffea canephora [McCarthy 2007b]
- the descending order of activity of the purine base with caffeine synthase is N-3, N-1, N-7; Coffea sp. [Mizuno 2010]
- the multifunctional isozyme DXMT1 catalyzes also the reaction theobromine synthase, EC 2.1.1.159, but at lower activity compared to its N1-methyltransferase, i.e. caffeine synthase activity; Coffea arabica [Uefuji 2003]
- S-adenosyl-L-methionine + 1,7-dimethylxanthine -> S-adenosyl-L-homocysteine + 1,3,7-trimethylxanthine; Coffea arabica [Uefuji 2003]
- S-adenosyl-L-methionine + 1,7-dimethylxanthine -> S-adenosyl-L-homocysteine + 1,3,7-trimethylxanthine (i.e. paraxanthine, preferred substrate; product: i.e. caffeine); Theobroma cacao [Yoneyama 2006]
- S-adenosyl-L-methionine + 1,7-dimethylxanthine -> S-adenosyl-L-homocysteine + 1,3,7-trimethylxanthine (i.e. paraxanthine; product: i.e. caffeine); Camellia irrawadiensis, Camellia ptilophylla [Yoneyama 2006]
- S-adenosyl-L-methionine + 1,7-dimethylxanthine -> S-adenosyl-L-homocysteine + 1,3,7-trimethylxanthine (northern blot analysis and in situ hybridisation reveals a higher expression of caffeine synthase in younger leaves, in summer, and in leaves of the shaded and fertilized plants); Camellia sinensis [Li 2007]
- S-adenosyl-L-methionine + 1,7-dimethylxanthine -> S-adenosyl-L-homocysteine + 1,3,7-trimethylxanthine (paraxanthine is the best methyl acceptor for caffeine synthase); Coffea sp. [Mizuno 2010]
- S-adenosyl-L-methionine + 1-methylxanthine -> S-adenosyl-L-homocysteine + 1,3-dimethylxanthine (low activity with the recombinant enzyme, poor activity with the native enzyme; product: i.e. theophylline); Camellia sinensis [Kato 2000]
- S-adenosyl-L-methionine + 1-methylxanthine -> S-adenosyl-L-homocysteine + 1,3-dimethylxanthine (low activity; product: i.e. theophylline); Camellia sinensis [Kato 1999]
- S-adenosyl-L-methionine + 3,7-dimethylxanthine -> S-adenosyl-L-homocysteine + 1,3,7-trimethylxanthine (product: i.e. caffeine); Camellia sinensis, Coffea arabica, Coffea canephora [Koshiishi 2001, Mizuno 2003, Roberts 1979, Waldhauser 1997, McCarthy 2007b, Koshiro 2006]
- S-adenosyl-L-methionine + 3,7-dimethylxanthine => S-adenosyl-L-homocysteine + 1,3,7-trimethylxanthine (product: i.e. caffeine); Coffea arabica [Ogawa 2001]
- S-adenosyl-L-methionine + 3,7-dimethylxanthine => S-adenosyl-L-homocysteine + 1,3,7-trimethylxanthine i.e. caffeine; Coffea canephora, Coffea arabica [Ogita 2004]
- S-adenosyl-L-methionine + 3,7-dimethylxanthine last step in caffeine biosynthesis pathway; products: S-adenosyl-L-homocysteine + 1,3,7-trimethylxanthine i.e. caffeine; Coffea canephora, Coffea arabica [Ogita 2004]
- S-adenosyl-L-methionine + 3-methylxanthine -> S-adenosyl-L-homocysteine + 1,3-dimethylxanthine (low activity; product: i.e. theophylline); Camellia sinensis [Kato 1999]
- S-adenosyl-L-methionine + 3-methylxanthine -> S-adenosyl-L-homocysteine + 1,3-dimethylxanthine (poor activity with the recombinant enzyme, low activity with the native enzyme; product: i.e. theophylline); Camellia sinensis [Kato 2000]
- S-adenosyl-L-methionine + 7-methylxanthine -> S-adenosyl-L-homocysteine + 3,7-dimethylxanthine (product: i.e. theobromine); Coffea arabica [Mizuno 2014]

Cofactors:
- S-adenosyl-L-methionine; Camellia sinensis, Coffea sp. [Mohanpuria 2011a, Mohanpuria 2011b, Kato 2010, Mizuno 2010]

Metals and ions:
- KCN (74% inhibition at 100 mM, but 33% activation at 10 mM); Coffea arabica [Roberts 1979]
- Mg2+; Coffea arabica, Coffea canephora [Waldhauser 1997, McCarthy 2007b]
- Mg2+ (activates); Coffea arabica [Roberts 1979]

Activators (+):
- paraxanthine (i.e. 1,7-dimethylxanthine, slight stimulation); Coffea arabica [Roberts 1979]

Inhibitors (-):
- no inhibition by EDTA at 0.5-5 mM; Coffea arabica [Roberts 1979]
- 4-chloromercuribenzoate (complete inhibition at 0.5 mM, 23% inhibition at 0.05 mM); Coffea arabica [Roberts 1979]
- azouracil (18% inhibition at 0.1 mM, no inhibition at 1 mM); Coffea arabica [Roberts 1979]
- iodoacetate (complete inhibition at 100 mM, 89% inhibition at 10 mM); Coffea arabica [Roberts 1979]
- KCN (74% inhibition at 100 mM, but 33% activation at 10 mM); Coffea arabica [Roberts 1979]
- N-Methylmaleimide (complete inhibition at 1 mM, no inhibition at 0.1 mM); Coffea arabica [Roberts 1979]
- NaN3 (22% inhibition at 10 mM, 16% at 1 mM); Coffea arabica [Roberts 1979]

KM:
- 0.01 mM for S-adenosyl-L-methionine (pH 8.5, 30°C); Coffea arabica [Roberts 1979]
- 0.153 mM for S-adenosyl-L-methionine (recombinant DXMT1); Coffea arabica [Uefuji 2003]
- 0.157 mM for Theobromine (pH 8.5, 37°C, recombinant CCS1); Coffea arabica [Mizuno 2003]
- 0.2 mM for Theobromine (pH 8.5, 30°C); Coffea arabica [Roberts 1979]
- 0.973 mM for paraxanthine (recombinant DXMT1); Coffea arabica [Uefuji 2003]

Specific activity:
- in vivo activities after feeding of radiolabeled L-methionine, activity profile of the enzyme in young, adult, and aged leaves, overview; Camellia sinensis [Koshiishi 2001]
- recombinant enzyme; Coffea arabica [Uefuji 2003]
- substrate specificity, overview; Coffea arabica [Roberts 1979]
- 3.65 µmol/min/mg (purified enzyme); Coffea arabica [Waldhauser 1997]
- 95 µmol/min/mg (purified enzyme); Camellia sinensis [Kato 1999]

Function:
- regulation of TCS gene expression; Camellia sinensis [Kato 2010]
- malfunction (post-transcriptional silencing of caffeine synthase mRNA leads to reduced caffeine content in tea leaves); Camellia sinensis [Mohanpuria 2011b]
- metabolism (caffeine synthase catalyzes the S-adenosyl-L-methionine-dependent N-3- and N-1-methylation of the purine base to form caffeine, the last step in the purine alkaloid biosynthetic pathway. Pathways for the biosynthesis of caffeine and phenylpropanoids, overview); Camellia sinensis [Kato 2010]
- metabolism (caffeine synthase is a bifunctional enzyme that catalyzes the last two steps of caffeine biosynthesis in tea as 7-N-methylxanthine methyltransferase and 3,7-dimethylxanthine methyltransferase); Camellia sinensis [Mohanpuria 2011b]
- metabolism (caffeine synthesis and degradation in tea is under developmental and seasonal regulation); Camellia sinensis [Mohanpuria 2009]
- metabolism (the enzyme catalyzes the second and third step in caffeine biosynthesis, pathway overview); Coffea sp. [Mizuno 2010]

Expression:
- amounts of transcripts are much higher in young leaf than in other parts of the plant. Larger amounts of transcripts are found in young calluses than in old tissues; Camellia sinensis [Li 2008]
- caffeine synthase expression as well as caffeine content is found to be higher in commercially utilized tissues like apical bud, 1st leaf, 2nd leaf, young stem, and is lower in old leaf during non-dormant compared to dormant growth phase. Among fruit parts, fruit coats have higher caffeine synthase expression, caffeine content, and allantoin content; Camellia sinensis [Mohanpuria 2009]
- environmental stresses other than heavy metal stress and plant hormone treatments have no effect on the expression of TCS gene; Camellia sinensis [Kato 2010]
- naturally occuring low-caffeine fruits have a lower expression of the theobromine synthase and caffeine synthase genes and also contain an extra transcript of the caffeine synthase gene encoding a mutant form. The absence of caffeine in these mutants probably results from a combination of transcriptional regulation and the presence of mutations; Coffea arabica [Maluf 2009]
- down-regulated (drought stress suppresses TCS gene expression in leaves); Camellia sinensis [Kato 2010]
- down-regulated (the expression of the enzyme is greatly decreased to 50% in the leaves of grafted tea leaves); Camellia sinensis [Deng 2015]
- up-regulated (TCS transcript increases slightly on supply of a nitrogen source); Camellia sinensis [Kato 2010]

Localisation:
- chloroplast; Camellia sinensis [Koshiishi 2001]
- cytosol (co-localization of xanthosine methyltransferase, 7-methylxanthine methyltransferase, and 3,7-dimethylxanthine methyltransferase); Coffea arabica [Kodama 2008]

Source tissue:
- expression profi le of the tea caffeine synthasegene in developing leaves and fl owers by northern blot RNA analysis; Camellia sinensis [Kato 2010]
- wide tissue distribution; Coffea arabica [Ogawa 2001]
- apical bud (caffeine synthase expression as well as caffeine content is found to be higher in commercially utilized tissues like apical bud, 1st leaf, 2nd leaf, young stem, and is lower in old leaf during non-dormant compared to dormant growth phase); Camellia sinensis [Mohanpuria 2009]
- bud; Coffea arabica [Ogawa 2001]
- callus; Camellia sinensis [Li 2008]
- endosperm (developing); Coffea arabica [Mizuno 2003]
- flower (TCS transcripts content remains constant throughout fl ower development); Camellia sinensis [Kato 2010]
- flower bud; Coffea arabica [Mizuno 2003]
- flower bud (low expression level); Coffea arabica [Uefuji 2003]
- fruit (fruit coats have higher caffeine synthase expression, caffeine content, and allantoin content); Camellia sinensis [Mohanpuria 2009]
- fruit (immature); Coffea arabica [Uefuji 2003]
- fruit (immature, ripening, and mature, enzyme expression and activity during development, overview); Coffea canephora, Coffea arabica [Koshiro 2006]
- fruit (unripe, green); Coffea arabica [Roberts 1979]
- leaf; Camellia sinensis [Kato 2000, Li 2008, Mohanpuria 2011a, Mohanpuria 2011b, Deng 2015, Jin 2016]
- leaf (TCS transcripts content is highest in young leaves and declines markedly during leaf development); Camellia sinensis [Kato 2010]
- leaf (activity profile of the enzyme in young, adult, and aged leaves, high activity in young leaves); Camellia sinensis [Koshiishi 2001]
- leaf (caffeine synthase expression as well as caffeine content is found to be higher in commercially utilized tissues like apical bud, 1st leaf, 2nd leaf, young stem, and is lower in old leaf during non-dormant compared to dormant growth phase); Camellia sinensis [Mohanpuria 2009]
- leaf (not in stems and roots, more in palisade parenchyma and epicuticle, less in spongy parenchyma and hypoderm); Camellia sinensis [Li 2007]
- leaf (old and young); Coffea arabica [Ogawa 2001]
- leaf (young); Coffea arabica [Mizuno 2003, Waldhauser 1997]
- leaf (young, developing); Camellia sinensis [Kato 1999]
- leaf young; Coffea canephora, Coffea arabica [Ogita 2004]
- method development for somatic embryogenesis, overview; Coffea canephora, Coffea arabica [Ogita 2004]
- pericarp; Coffea canephora, Coffea arabica [Koshiro 2006]
- perisperm; Coffea canephora, Coffea arabica [Koshiro 2006]
- root; Coffea arabica, Camellia sinensis [Ogawa 2001, Mohanpuria 2011a]
- seed; Coffea canephora, Coffea arabica [Koshiro 2006]
- seedling; Camellia sinensis [Mohanpuria 2011a, Mohanpuria 2011b]
- seedling derived from somatic embryogenesis; Coffea canephora, Coffea arabica [Ogita 2004]
- stem; Coffea arabica [Ogawa 2001]

Variants:
- Agrobacterium tumefaciens-mediated silencing of caffeine synthesis through root transformation in Camellia sinensis suign the RNAi construct, pFGC1008-CS. The pFGC1008-CS contained 376 bp of caffeine synthase cDNA fragment in sense and antisense direction with an intron in between. Marked reduction in caffeine and theobromine contents in young shoots of tea seedlings occur after root transformation; Camellia sinensis [Mohanpuria 2011a]
- construction and substrate specificity determination of chimeric mutant enzymes composed of theobromine synthase and inactive caffeine synthase, EC 2.1.1.160, overview; Theobroma cacao, Camellia irrawadiensis, Camellia ptilophylla [Yoneyama 2006]
- construction of several enzyme mutants, overview; Coffea sp. [Mizuno 2010]
- isolation of a partial fragment of caffeine synthase from cv. Kangra jat and usage for design an RNAi construct, pFGC1008-CS, detection of siRNAs specific to caffeine synthase in transgenic plants. Transformation of somatic embryos with the developed construct using a biolistic method. Transformed somatic embryos show reduction in the levels of caffeine synthase transcript expression as well as in caffeine content. Transgenic plants generated from the transformed somatic embryos show a significant suppression of caffeine synthase transcript expression and also a reduction of 44-61% in caffeine and 46-67% in theobromine contents as compared to the controls; Camellia sinensis [Mohanpuria 2011b]
- naturally occuring low-caffeine fruits contain an extra transcript of the caffeine synthase gene containing only part of exon 1 and all of exon 3. The sequence of the mutant caffeine synthase gene shows a substitution I266V in the enzyme active site that probably interferes with enzymatic activity. The absence of caffeine in these mutants probably results from a combination of transcriptional regulation and the presence of mutations; Coffea arabica [Maluf 2009]
- transgenic Nicotiana tabacum plant leaves expressing all three enzymes required for the biosynthesis of caffeine are no longer eaten by the tobacco cutworm caterpillars, Spodoptera litura, overview; Coffea arabica [Uefuji 2005]
- R221H (mutation in rare allele TCS1g. Mutant has theobromine synthase activity, reaction of EC 2.1.1.159, but lacks caffeine synthase activity. Contents of caffeine and theobromine in the cultivar are 40.3 mg/g and 5.4 mg/g, respectively); Camellia taliensis [Liu 2019]
- reduction of the second enzyme of the pathway, 7-methylxanthine methyltransferase, EC 2.1.1.159, leads to reduced DXMT1 expression; Coffea canephora, Coffea arabica [Ogita 2004]

Subunits:
- x * 40000, SDS-PAGE; Camellia sinensis [Jin 2014]
- x * 40900, calculated from sequence, rare allele TCS1g; Camellia taliensis [Liu 2019]
- x * 41300, calculated from amino acid sequence; Camellia sinensis [Jin 2014]
- dimer (2 * 40000, SDS-PAGE); Coffea arabica [Waldhauser 1997]
- dimer (2 * 41000, gel filtration); Coffea canephora [McCarthy 2007c]
- dimer (2 * 43300, recombinant isozyme DXMT1, SDS-PAGE); Coffea arabica [Uefuji 2003]
- dimer (2 * 43400, about, sequence calculation); Coffea canephora [McCarthy 2007a]
- dimer (bimolecular fluorescence complementation. Enzymes xanthosine methyltransferase, 7-methylxanthine methyltransferase, and 3,7-dimethylxanthine methyltransferase each form a homo-dimer in cytosol. In addition, each enzyme also forms a hetero-dimer with each of the other two enzymes in cytosol); Coffea arabica [Kodama 2008]
- monomer or dimer (x * 41000, SDS-PAGE); Camellia sinensis [Kato 1999]

Molecular weight:
- 40000 Da (2 * 40000, SDS-PAGE); Coffea arabica [Waldhauser 1997]
- 40000 Da (x * 40000, SDS-PAGE); Camellia sinensis [Jin 2014]
- 41000 Da (gel filtration); Coffea canephora [McCarthy 2007c]
- 41000 Da (x * 41000, SDS-PAGE); Camellia sinensis [Kato 1999]
- 41300 Da (x * 41300, calculated from amino acid sequence); Camellia sinensis [Jin 2014]
- 43000 Da (SDS-PAGE); Coffea canephora [McCarthy 2007c]
- 43300 Da (2 * 43300, recombinant isozyme DXMT1, SDS-PAGE); Coffea arabica [Uefuji 2003]
- 43400 Da (2 * 43400, about, sequence calculation); Coffea canephora [McCarthy 2007a]
- 61000 Da (gel filtration); Camellia sinensis [Kato 1999]
- 67000 Da (about, gel filtration); Coffea arabica [Waldhauser 1997]
- 80000 Da (about, recombinant enzyme, gel filtration); Coffea canephora [McCarthy 2007a]
- 81000 Da (recombinant isozyme DXMT1, gel filtration); Coffea arabica [Uefuji 2003]

pH optimum:
- 7.5 (assay at); Camellia sinensis, Coffea arabica [Kato 2000, Waldhauser 1997]
- 7.9 (assay at); Coffea canephora [McCarthy 2007b]
- 8 (assay at); Coffea arabica [Uefuji 2003, Pech-Ku 2018]
- 8.3 (assay at); Camellia sinensis [Koshiishi 2001]
- 8.5 (assay at); Coffea arabica [Mizuno 2003]
- 8.5 (narrow pH optimum); Coffea arabica [Roberts 1979]
- 8.5 (sharp optimum); Camellia sinensis [Kato 1999]

pH range:
- pH profile; Coffea arabica, Camellia sinensis [Roberts 1979, Kato 1999]

Temperature optimum:
- 27 °C (assay at); Camellia sinensis, Coffea arabica [Koshiishi 2001, Uefuji 2003]
- 30 °C (assay at); Coffea arabica [Roberts 1979, Waldhauser 1997, Pech-Ku 2018]
- 37 °C (assay at); Coffea arabica, Coffea canephora [Mizuno 2003, McCarthy 2007b]

pI:
- 4-4.9 (chromatofocusing); Coffea arabica [Waldhauser 1997]
- 5.1 (calculated from sequence, rare allele TCS1g); Camellia taliensis [Liu 2019]

References:
[Koshiishi 2001] Koshiishi, C.; Kato, A.; Yama, S.; Crozier, A.; Ashihara, H. A new caffeine biosynthetic pathway in tea leaves: utilisation of adenosine released from the S-adenosyl-L-methionine cycle (2001), FEBS Lett., 499, 50-54.
[McCarthy 2007a] McCarthy, A.A.; Biget, L.; Lin, C.; Petiard, V.; Tanksley, S.D.; McCarthy, J.G. Cloning, expression, crystallization and preliminary x-ray analysis of the XMT and DXMT N-methyltransferases from Coffea canephora (robusta) (2007), Acta Crystallogr. Sect. F, F63, 304-307.
[Mizuno 2003] Mizuno, K.; Okuda, A.; Kato, M.; Yoneyama, N.; Tanaka, H.; Ashihara, H.; Fujimura, T. Isolation of a new dual-functional caffeine synthase gene encoding an enzyme for the conversion of 7-methylxanthine to caffeine from coffee (Coffea arabica L.) (2003), FEBS Lett., 534, 75-81.
[Ogawa 2001] Ogawa, M.; Herai, Y.; Koizumi, N.; Kusano, T.; Sano, H. 7-Methylxanthine methyltransferase of coffee plants. Gene isolation and enzymatic properties (2001), J. Biol. Chem., 276, 8213-8218.
[Yoneyama 2006] Yoneyama, N.; Morimoto, H.; Ye, C.X.; Ashihara, H.; Mizuno, K.; Kato, M. Substrate specificity of N-methyltransferase involved in purine alkaloids synthesis is dependent upon one amino acid residue of the enzyme (2006), Mol. Genet. Genomics, 275, 125-135.
[Kato 2000] Kato, M.; Mizuno, K.; Crozier, A.; Fujimura, T.; Ashihara, H. Caffeine synthase gene from tea leaves (2000), Nature, 406, 956-957.
[Roberts 1979] Roberts, M.F.; Waller, G.R. N-methyltransferases and 7-methyl-N9-nucleoside hydrolase activity in Coffea arabica and the biosynthesis of caffeine (1979), Phytochemistry, 18, 451-455.
[Waldhauser 1997] Waldhauser, S.S.M.; Gillies, F.M.; Crozier, A.; Baumann, T.W. Separation of the N-7 methyltransferase, the key enzyme in caffeine biosynthesis (1997), Phytochemistry, 45, 1407-1414.
[Ogita 2004] Ogita, S.; Uefuji, H.; Morimoto, M.; Sano, H. Application of RNAi to confirm theobromine as the major intermediate for caffeine biosynthesis in coffee plants with potential for construction of decaffeinated varieties (2004), Plant Mol. Biol., 54, 931-941.
[Uefuji 2005] Uefuji, H.; Tatsumi, Y.; Morimoto, M.; Kaothien-Nakayama, P.; Ogita, S.; Sano, H. Caffeine production in tobacco plants by simultaneous expression of three coffee N-methyltranferases and its potential as a pest repellant (2005), Plant Mol. Biol., 59, 221-227.
[Kato 1999] Kato, M.; Mizuno, K.; Fujimura, T.; Iwama, M.; Irie, M.; Crozier, A.; Ashihara, H. Purification and characterization of caffeine synthase from tea leaves (1999), Plant Physiol., 120, 579-586.
[Uefuji 2003] Uefuji, H.; Ogita, S.; Yamaguchi, Y.; Koizumi, N.; Sano, H. Molecular cloning and functional characterization of three distinct N-methyltransferases involved in the caffeine biosynthetic pathway in coffee plants (2003), Plant Physiol., 132, 372-380.
[McCarthy 2007b] McCarthy, A.A.; McCarthy, J.G. The structure of two N-methyltransferases from the caffeine biosynthetic pathway (2007), Plant Physiol., 144, 879-889.
[Koshiro 2006] Koshiro, Y.; Zheng, X.Q.; Wang, M.L.; Nagai, C.; Ashihara, H. Changes in content and biosynthetic activity of caffeine and trigonelline during growth and ripening of Coffea arabica and Coffea canephora fruits (2006), Plant Sci., 171, 242-250.
[McCarthy 2007c] McCarthy, A.A.; Biget, L.; Lin, C.; Petiard, V.; Tanksley, S.D.; McCarthy, J.G. Cloning, expression, crystallization and preliminary X-ray analysis of the XMT and DXMT N-methyltransferases from Coffea canephora (robusta) (2007), Acta Crystallogr. Sect. F, 63, 304-307.
[Li 2007] Li, Y.; Gu, W.; Ye, S. Expression and location of caffeine synthase in tea plants (2007), Russ. J. Plant Physiol., 54, 698-701.
[Kodama 2008] Kodama, Y.; Shinya, T.; Sano, H. Dimerization of N-methyltransferases involved in caffeine biosynthesis (2008), Biochimie, 90, 547-551.
[Maluf 2009] Maluf, M.; Da Silva, C.; De Oliveira, M.; Tavares, A.; Silvarolla, M.; Guerreiro Filho, O. Altered expression of the caffeine synthase gene in a naturally caffeine-free mutant of Coffea arabica (2009), Genet. Mol. Biol., 32, 802-810.
[Mohanpuria 2009] Mohanpuria, P.; Kumar, V.; Joshi, R.; Gulati, A.; Ahuja, P.S.; Yadav, S.K. Caffeine biosynthesis and degradation in tea [Camellia sinensis (L.) O. Kuntze] is under developmental and seasonal regulation (2009), Mol. Biotechnol., 43, 104-111.
[Li 2008] Li, Y.; Ogita, S.; Keya, C.; Ashihara, H. Expression of caffeine biosynthesis genes in tea (Camellia sinensis) (2008), Z. Naturforsch. C, 63, 267-270.
[Mohanpuria 2011a] Mohanpuria, P.; Kumar, V.; Ahuja, P.S.; Yadav, S.K. Agrobacterium-mediated silencing of caffeine synthesis through root transformation in Camellia sinensis L. (2011), Mol. Biotechnol., 48, 235-243.
[Mohanpuria 2011b] Mohanpuria, P.; Kumar, V.; Ahuja, P.S.; Yadav, S.K. Producing low-caffeine tea through post-transcriptional silencing of caffeine synthase mRNA (2011), Plant Mol. Biol., 76, 523-534.
[Kato 2010] Kato, M.; Kitao, N.; Ishida, M.; Morimoto, H.; Irino, F.; Mizuno, K. Expression for caffeine biosynthesis and related enzymes in Camellia sinensis (2010), Z. Naturforsch. C, 65c, 245-256.
[Mizuno 2010] Mizuno, K.; Kurosawa, S.; Yoshizawa, Y.; Kato, M. Essential region for 3-N methylation in N-methyltransferases involved in caffeine biosynthesis (2010), Z. Naturforsch. C, 65c, 257-265.
[Mizuno 2014] Mizuno, K.; Matsuzaki, M.; Kanazawa, S.; Tokiwano, T.; Yoshizawa, Y.; Kato, M. Conversion of nicotinic acid to trigonelline is catalyzed by N-methyltransferase belonged to motif B methyltransferase family in Coffea arabica (2014), Biochem. Biophys. Res. Commun., 452, 1060-1066.
[Deng 2015] Deng, W.W.; Li, M.; Gu, C.C.; Li, D.X.; Ma, L.L.; Jin, Y.; Wan, X.C. Low caffeine content in novel grafted tea with Camellia sinensis as scions and Camellia oleifera as stocks (2015), Nat. Prod. Commun., 10, 789-792.
[Jin 2016] Jin, J.; Yao, M.; Ma, C.; Ma, J.; Chen, L. Natural allelic variations of TCS1 play a crucial role in caffeine biosynthesis of tea plant and its related species (2016), Plant Physiol. Biochem., 100, 18-26.
[Jin 2014] Jin, L.; Bhuiya, M.W.; Li, M.; Liu, X.; Han, J.; Deng, W.; Wang, M.; Yu, O.; Zhang, Z. Metabolic engineering of Saccharomyces cerevisiae for caffeine and theobromine production (2014), PLoS ONE, 9, e105368.
[Pech-Ku 2018] Pech-Ku, R.; Munoz-Sanchez, J.A.; Monforte-Gonzalez, M.; Vazquez-Flota, F.; Rodas-Junco, B.A.; Hernandez-Sotomayor, S.M.T. Caffeine extraction, enzymatic activity and gene expression of caffeine synthase from plant cell suspensions (2018), J. Vis. Exp., 140, e58166 .
[Schimpl 2016] Schimpl, F.C.; Kiyota, E.; Mazzafera, P. Production of recombinant caffeine synthase from guarana (Paullinia cupana var. sorbilis) in Escherichia coli (2016), Methods Mol. Biol., 1405, 49-57 .
[Li 2017] Li, M.; Sun, Y.; Pan, S.; Deng, W.; Yu, O.; Zhang, Z. Engineering a novel biosynthetic pathway in Escherichia coli for the production of caffeine (2017), RSC Adv., 7, 56382-56389 .
[Liu 2019] Liu, Y.; Jin, J.; Yao, M.; Chen, L. Screening, cloning and functional research of the rare allelic variation of caffeine synthase gene (TCS1G) in tea plants (2019), Sci. Agric. Sin., 52, 1772-1783 .